E3 ubiquitin-protein ligase ZNRF2 (gene ZNRF2, UniProt Q8NHG8, HMDBP09270, locus 7p14.3); also called Protein Ells2, RING finger protein 202, Zinc/RING finger protein 2

Organism: Homo sapiens
Type: enzyme
EC: 2.3.2.27
Location: Peripheral membrane protein; Peripheral membrane protein; Peripheral membrane protein; Endosome membrane; Lysosome membrane; Cell junction; synapse; presynaptic cell membrane
General function: Involved in protein binding
Specific function: May play a role in the establisment and maintenance of neuronal transmission and plasticity via its ubiquitin ligase activity. E3 ubiquitin ligases accept ubiquitin from an E2 ubiquitin-conjugating enzyme in the form of a thioester and then directly transfer the ubiquitin to targeted substrates
Domains: zf-C3HC4 (PF00097)

Associated metabolites:
Adenosine monophosphate; Pyrophosphate; Adenosine triphosphate; Phosphate

Gene Ontology:
Function: cation binding; protein binding; zinc ion binding; transition metal ion binding; binding; metal ion binding; ion binding

References:
PMID 18669648, PMID 19690332, PMID 17081983, PMID 19413330, PMID 17525332, PMID 18220336, PMID 16215985, PMID 14561866